A compound

Properties:
  Formula: C20H32O4
  Exact mass: 336.2301
  Mol weight: 336.46

Classification:
  Phytochemical compounds > Terpenoids > Diterpenoids (C20) > Others

This compound is Portulal.
KEGG compound C09175

Cross-references:
  CAS: 22571-65-9
  PubChem: 11367
  KNApSAcK: C00003475
  NIKKAJI: J16.348A
